Electron transfer flavoprotein subunit alpha, mitochondrial (gene ETFA, UniProt P13804, HMDBP01808, locus 15q23-q25); also called Alpha-ETF

Organism: Homo sapiens
Location: Mitochondrion matrix
General function: Involved in electron carrier activity
Specific function: The electron transfer flavoprotein serves as a specific electron acceptor for several dehydrogenases, including five acyl- CoA dehydrogenases, glutaryl-CoA and sarcosine dehydrogenase. It transfers the electrons to the main mitochondrial respiratory chain via ETF-ubiquinone oxidoreductase (ETF dehydrogenase)
Domains: ETF (PF01012), ETF_alpha (PF00766)

Associated metabolites:
FAD

Gene Ontology:
Function: electron carrier activity; binding; nucleoside binding; purine nucleoside binding; adenyl nucleotide binding; fad or fadh2 binding

References:
PMID 15489334, PMID 17081983, PMID 3170610, PMID 8962055, PMID 1882842, PMID 1430199, PMID 10356313